Organism: Mus musculus

Ligands in cell-cell communication lists:
- Tgfb1 (Transforming growth factor beta-1 proprotein): listed by CellChatDB v2, LIANA mouse consensus; TGFb signalling; secreted signaling; PMID 27449815
- Tgfb2 (Transforming growth factor beta-2 proprotein): listed by CellChatDB v2, LIANA mouse consensus; TGFb signalling; secreted signaling; PMID 27449815
- Tgfb3 (Transforming growth factor beta-3 proprotein): listed by CellChatDB v2, LIANA mouse consensus; TGFb signalling; secreted signaling; PMID 27449815

Receptor: Acvr1b+Tgfbr2